Trypanosoma cruzi trans-Sialidase as a Potential Vaccine Target Against Chagas Disease
Trypanosoma cruzi trans-Sialidase as a Potential Vaccine Target Against Chagas Disease. Kelli Monteiro da Costa, et al. Front Cell Infect Microbiol. 2021;11:768450. PMC8576188, F2

Immune response model for trans-sialidase (TS)-based vaccines. In the immunization of mice with vaccines based on recombinant TS, exogenous antigens are usually processed and presented by antigen presenting cells (APC) via MHC class II, recognized by CD4 T cells. This pathway will stimulate B cells to produce and secrete TS-specific antibodies (Humoral response). Certain types of APC such as dendritic cells can process and present exogenous antigens via MHC class I, recognized by CD8 T cells, a process known as cross-priming. Both TS-specific CD8 and CD4 T cells can differentiate into cells with cytotoxic activity capable of killing Trypanosoma cruzi-infected cells as macrophage (Effector response). In addition, a group of specific-TS CD4 T cells (Foxp3) known as regulatory T cells are responsible for controlling the pro-inflammatory response in the host (Regulatory response). The immunization of animals with vaccines based on TS has reduced parasitemia, tissue damage and consequently the mortality rate.
